Target: PSMB7
Organism: Homo sapiens
Identifier: Q99436
Protein name: Proteasome subunit beta type-7

Regulation collected from pathway and interaction resources:
- PLK1 (Serine/threonine-protein kinase PLK1) acts on PSMB7 [HPRD, PhosphoPoint, SPIKE; PMID 11205743, 16189514]
- Signalling regulators without a cited paper, each inhibits PSMB7: SNCA [Wang]
- AR (Androgen receptor) regulates transcription of PSMB7 [HTRIdb; PMID 20610535]
- Small molecules without a cited paper, each acts on PSMB7: 11556711, 25183872, 387447 [CancerDrugsDB]
- Binding partners, no direction known: EMG1 [HPRD, SPIKE; PMID 16169070, 17145710]; POMP [HINT, HPRD, IntAct, Lit-BM-17, SPIKE, Wang; PMID 14733938, 17948026, 33961781, 35271311, 38600324, 26186194]; PSMA1 [HINT, Macrophage, Wang; PMID 25599644, 29568061, 33961781, 9419215]; PSMA2 [HINT, Macrophage, SPIKE, Wang; PMID 12376572, 15887188, 25599644, 26133119, 27342858, 27428775, 27493187, 27791164, 28292943, 28541292, 29636472, 30479383, 31292253, 31473102, 32134919, 32783951, 33961781, 34548400, 34702852, 34711951, 35264557, 35271311, 35477760, 35858375, 38097652, 38600324, 9419215, 17145710]; PSMA3 [Macrophage, Wang; PMID 9419215]; PSMA4 [HINT, Macrophage, Wang; PMID 20723761, 33961781, 35271311, 38600324, 9419215]; PSMA5 [HINT, Macrophage, Wang; PMID 33961781, 35271311, 9419215]; PSMA6 [HINT, Macrophage, Wang; PMID 17948026, 25599644, 26133119, 27342858, 27428775, 27493187, 27791164, 28292943, 28541292, 29636472, 30479383, 31292253, 31473102, 32134919, 32783951, 33961781, 34548400, 34702852, 34711951, 35264557, 35477760, 35858375, 38097652, 38600324, 9419215]; PSMA7 [HINT, Macrophage, SPIKE, Wang; PMID 33961781, 35271311, 38600324, 9419215, 15987638]; PSMA8 [HINT, Lit-BM-17, Wang; PMID 17948026, 33961781, 26186194]; PSMB1 [HINT, HPRD, IntAct, Lit-BM-17, Macrophage, SPIKE, Wang; PMID 14733938, 17948026, 20723761, 25599644, 26133119, 27342858, 27428775, 27493187, 27791164, 28292943, 28541292, 29636472, 30479383, 31292253, 31473102, 32134919, 32783951, 33961781, 34548400, 34702852, 35271311, 35477760, 35858375, 38097652, 38600324, 26186194, 9419215, 17145710]; PSMB10 [Macrophage, Wang; PMID 9419215]; PSMB2 [HINT, Macrophage, Wang; PMID 20723761, 33961781, 35858375, 38600324, 9419215]; PSMB3 [HINT, HPRD, IntAct, Lit-BM-17, Macrophage, SPIKE, Wang; PMID 14733938, 17948026, 25599644, 26133119, 27342858, 27428775, 27493187, 27791164, 28292943, 28541292, 29636472, 30479383, 31292253, 31473102, 32134919, 32783951, 33961781, 34548400, 34702852, 34711951, 35264557, 35271311, 35477760, 35858375, 38097652, 38600324, 26186194, 9419215, 17145710]; PSMB4 [HINT, IntAct, Lit-BM-17, Macrophage, SPIKE, Wang; PMID 17948026, 25599644, 26133119, 27342858, 27428775, 27493187, 27791164, 28541292, 29636472, 30479383, 31292253, 31473102, 32134919, 32783951, 33961781, 34548400, 34702852, 35477760, 35858375, 38097652, 38600324, 26186194, 9419215]; PSMB5 [HINT, HPRD, IntAct, Lit-BM-17, Macrophage, SPIKE, Wang; PMID 14733938, 17948026, 20723761, 25599644, 32134919, 33961781, 38600324, 26186194, 9419215, 17145710]; PSMB6 [HINT, HPRD, IntAct, Lit-BM-17, Macrophage, SPIKE, Wang; PMID 14733938, 17948026, 25599644, 26133119, 27342858, 27428775, 27493187, 27791164, 28292943, 28541292, 29636472, 30479383, 31292253, 31473102, 32134919, 32783951, 33961781, 34548400, 34702852, 34711951, 35264557, 35477760, 35858375, 38097652, 38600324, 11745344, 26186194, 9419215, 17145710]; PSMB7 [HINT, HPRD, Lit-BM-17; PMID 14733938, 17948026]; PSMB8 [HINT, Lit-BM-17, Macrophage, SPIKE, Wang; PMID 14733938, 17948026, 20723761, 33961781, 16423992, 9419215, 17145710]; PSMB9 [HINT, IntAct, Lit-BM-17, Macrophage, SPIKE, Wang; PMID 14733938, 17948026, 20723761, 30833792, 33961781, 16423992, 26186194, 9419215, 17145710]; PSMC1 [Macrophage, Wang; PMID 15653075, 9620878, 9741626]; PSMC2 [Macrophage, Wang; PMID 15653075, 9620878, 9741626]; PSMC3 [HINT, Macrophage, Wang; PMID 33961781, 35271311, 15653075, 9620878, 9741626]; PSMC4 [HINT, Macrophage, Wang; PMID 33961781, 35271311, 15653075, 9620878, 9741626]; PSMC5 [Macrophage, Wang; PMID 15653075, 9620878, 9741626]; PSMC6 [HINT, Macrophage, Wang; PMID 27342858, 35271311, 15653075, 9620878, 9741626]; PSMD1 [HINT, Macrophage, Wang; PMID 20723761, 35271311, 15653075, 9620878, 9741626]; PSMD11 [HINT, Macrophage, Wang; PMID 33961781, 35271311, 15653075, 9620878, 9741626]; PSMD13 [Macrophage, Wang; PMID 15653075, 9620878, 9741626]; PSMD2 [Macrophage, Wang; PMID 15653075, 9620878, 9741626]
- Binding partners, no direction known: PSMD3 [Macrophage, Wang; PMID 15653075, 9620878, 9741626]; PSMD4 [HINT, Macrophage, SPIKE, Wang; PMID 16990800, 35271311, 15653075, 9620878, 9741626]; PSMD5 [Macrophage, Wang; PMID 15653075, 9620878, 9741626]; PSMD6 [HINT, IntAct, Macrophage, SPIKE, Wang; PMID 17353931, 33961781, 35271311, 15653075, 9620878, 9741626, 17145710]; PSMD7 [Macrophage, Wang; PMID 15653075, 9620878, 9741626]; PSMD8 [Macrophage, Wang; PMID 15653075, 9620878, 9741626]; PSME1 [HINT, Macrophage, Wang; PMID 33961781, 35271311, 15653075]; PSME2 [Macrophage, Wang; PMID 15653075]; PSME3 [HINT, Wang; PMID 33961781, 35271311]; PSME4 [HINT, Wang; PMID 33961781, 35271311]; UCHL5 [HINT, Wang; PMID 18922472, 19490896, 35271311]

Intercellular roles and location: ecm, intracellular